MNXR181291: alcohol dehydrogenase [NAD(P)+]

Reaction: NADH + H(+) + (R)-(+)-citronellal = neoisomenthol + NAD(+)
Mass and charge balanced.
Compounds:
- NADH (MNXM10; chebi:57945), C21H27N7O14P2, charge -2, SMILES NC(=O)C1=CN([C@@H]2O[C@H](COP(=O)([O-])OP(=O)([O-])OC[C@H]3O[C@@H](N4C=NC5=C4N=CN=C5N)[C@H](O)[C@@H]3O)[C@@H](O)[C@H]2O)C=CC1
- H(+) (MNXM1; mnx:PROTON), H, charge 1, SMILES [H+]
- (R)-(+)-citronellal (MNXM5387; chebi:299), C10H18O, charge 0, SMILES CC(C)=CCC[C@@H](C)CC=O
- neoisomenthol (MNXM12445; chebi:18451), C10H20O, charge 0, SMILES CC(C)[C@H]1CC[C@@H](C)C[C@H]1O
- NAD(+) (MNXM8; chebi:57540), C21H26N7O14P2, charge -1, SMILES NC(=O)C1=CC=C[N+]([C@@H]2O[C@H](COP(=O)([O-])OP(=O)([O-])OC[C@H]3O[C@@H](N4C=NC5=C4N=CN=C5N)[C@H](O)[C@@H]3O)[C@@H](O)[C@H]2O)=C1
EC numbers: 1.1.1.71 (alcohol dehydrogenase [NAD(P)(+)])

The same reaction in each source database:
- ModelSEED rxn35956 (alcohol dehydrogenase [NAD(P)+]; ALCOHOL-DEHYDROGENASE-NADP+-RXN.c.metaexp.CPD-12885_CPD-4945_NAD_NADH; alcohol dehydrogenase [NAD(P)]; alcohol:NAD(P)+ oxidoreductase; aldehyde reductase (NADPH/NADH); retinal reductase): NAD + (+)-neoisomenthol = NADH + H+ + (R)-(+)-Citronellal
